Cst6 (MGI:MGI:1920970)
GO-CAM causal activity model. Organism: Mus musculus.

Annotated activities:
- Cst6 acts causally upstream of or within epidermis development [mutant phenotype: PMID 12823437]
Other statements:
- Cst6 (located in cornified envelope) [direct assay: PMID 12393798]